trehalose 6-phosphate synthase/phosphatase
KEGG ortholog K16055
Symbol: TPS
EC: 2.4.1.15, 3.1.3.12

Reactions catalysed:
  UDP-glucose + alpha-D-Glucose 6-phosphate <=> UDP + alpha,alpha'-Trehalose 6-phosphate (R02737)
  alpha,alpha'-Trehalose 6-phosphate + H2O <=> alpha,alpha-Trehalose + Orthophosphate (R02778)

Pathways:
  Starch and sucrose metabolism (map00500)
  Metabolic pathways (map01100)
  Biosynthesis of secondary metabolites (map01110)

Functional classification:
  KEGG Orthology (KO) > Brite Hierarchies > Protein families: metabolism > Glycosyltransferases
  Enzymes > 2. Transferases > 2.4  Glycosyltransferases > 2.4.1  Hexosyltransferases > 2.4.1.15  alpha,alpha-trehalose-phosphate synthase (UDP-forming)
  Enzymes > 3. Hydrolases > 3.1  Acting on ester bonds > 3.1.3  Phosphoric-monoester hydrolases > 3.1.3.12  trehalose-phosphatase
  Glycosyltransferases > Others > Trehalose

Genes in model organisms:
  Drosophila melanogaster (fruit fly): Tps1
  Saccharomyces cerevisiae (budding yeast): TPS2
  Arabidopsis thaliana (thale cress): TPS7, TPS2, TPS3, TPS9, TPS10, ATTPS6, TPS8, TPS1, TPS11, TPS5, TPS4
  Schizosaccharomyces pombe (fission yeast): tpp1, tps2
  Oryza sativa japonica (Japanese rice): 4324423, 4324621, 4330971, 4332112, 4339327, 4345573, 4345706, 4346917, 4346981, 9266089, 9268811

Cross-references:
  COG: COG0380 COG1877
  CAZy: GT20

References:
  Chary SN et al. Trehalose-6-phosphate synthase/phosphatase regulates cell shape and plant architecture in Arabidopsis. Plant Physiol 146:97-107 (2008) doi:10.1104/pp.107.107441
  Blazquez MA et al. Isolation and molecular characterization of the Arabidopsis TPS1 gene, encoding trehalose-6-phosphate synthase. Plant J 13:685-9 (1998) PMID:9681010
  Reinders A et al. Structural analysis of the subunits of the trehalose-6-phosphate synthase/phosphatase complex in Saccharomyces cerevisiae and their function during heat shock. Mol Microbiol 24:687-95 (1997) PMID:9194697
